Possible Homo sapiens genes, matched automatically to the figure's text: ACE2, TLR8, TLR7, TRAF6, CCL2, CCL8, IL1B
Possible Mus musculus genes, matched automatically to the figure's text: Ace2, Ce2, Tlr8, Tlr7, Traf6, Irf7, Ccl2, Cxcl9, Ccl8

Caption: Possible mechanism of SARS-CoV-2 mediated innate immune response at the lung alveolar cell. The SARS-CoV -2 infects alveolar epithelial cells (mainly Alveolar epithelial type 1) through ACE2 receptor. Recognition of ssRNA by TLR-7 in the endosomal membrane recruits MyD88 to the receptor, which induces proinflammatory cytokines and type I IFNs through MyD88-TRAF6-NIK-IKK-NF-Kb pathway and MyD88-TRAF-6-IRF-7 respectively. The destruction of epithelial cells and the increase of cell permeability lead to the release of virus. Phosphorylated IRF-7 and translocate to the nucleus results expression of type I IFN genes and release IFNα/β. IkappaB kinase (IKKs) directly phosphorylate the inhibitory IκB family members, which normally sequester NF-κB as inactive form (NF-κB/ IκB) in the cytosol. However, phosphorylation of IκBs leads to their polyubiquitination and degradation via ubiquitin proteasome proteolytic mechanism. The activation of the NF-κB pathway results in the induction of aberrant inflammatory cytokines and chemokine’s secretion by alveolar cells including IL-6, IL-1β, IL-8, CCL2, CCL8 and CXCL9.
Paper: Role of IFN and Complements System: Innate Immunity in SARS-CoV-2. Tewodros Shibabaw, et al. J Inflamm Res. 2020;13:507-518. PMC7490109, F1
Pathway figure: Possible mechanism of SARS-CoV-2 mediated innate immune response at the lung alveolar cell
